opuBA to opuBD operon
Bacillus subtilis 168, SubtiWiki

Genes in order:
1. opuBA (BSU_33730): choline and arsenocholine ABC transporter (ATP-binding protein)
2. opuBB (BSU_33720): choline and arsenocholine ABC transporter (membrane protein)
3. opuBC (BSU_33710): choline and arsenocholine ABC transporter (binding protein)
4. opuBD (BSU_33700): choline and arsenocholine ABC transporter (membrane protein)

Repressed by: gbsR, opcR
Activated by: remA
Sigma factor: sigA
